Class: catalytic receptor

Ligands:
Endogenous: IL-27 [IL27|EBI3] (agonist; human)

Target: Interleukin-27 receptor
Family: IL-6 receptor family
Subunits: Interleukin 27 receptor, alpha|Interleukin-6 receptor, β subunit